YNCC0010C (SGD:S000006692)
GO-CAM causal activity model. Organism: Saccharomyces cerevisiae S288C.

Annotated activities:
- YNCC0010C acts in translational elongation [curator inference: PMID 9023104]
- YNCC0010C has triplet codon-amino acid adaptor activity [match to sequence model: PMID 9023104]
Other statements:
- YNCC0010C (located in cytosol) [direct assay: PMID 15706032]
- YNCC0010C (located in mitochondrion) [direct assay: PMID 15706032]